# PAK3 (p21 (RAC1) activated kinase 3)

Organism: Mus musculus
Source: Phospho.ELM

Substrates and sites (2):
- Cttn (cortactin): S113 EYQSKLSKHCSQVDSVRGFGG; S150 EYQGKTEKHASQKDYSSGFGG; S282 KFGVQSERQDSSAVGFDYKER; PMID 16854367
- Myo6 (myosin VI): T406 MLTTAGGTKGTVIKVPLKVEQ; PMID 11517222
